Pathway: L-arginine biosynthesis
Organism: Alkaliphilus metalliredigens (strain QYMF)

Class: Amino-acid biosynthesis

Regulator: Arginine repressor, gene argR (Amet_2510), UniProt A6TR45
  Location: Cytoplasm
  Function: Regulates arginine biosynthesis genes.

Sub-pathway: L-arginine from L-ornithine and carbamoyl phosphate
Step 1 of 3: Ornithine carbamoyltransferase, gene argF (Amet_4608), UniProt A6TWW1, EC 2.1.3.3
  carbamoyl phosphate + L-ornithine = L-citrulline + phosphate + H(+) [RHEA:19513]
  Location: Cytoplasm
  Evidence for the pathway: by sequence model
Step 2 of 3: Argininosuccinate synthase, gene argG (Amet_0653), UniProt A6TL10, EC 6.3.4.5
  L-citrulline + L-aspartate + ATP = 2-(N(omega)-L-arginino)succinate + AMP + diphosphate + H(+) [RHEA:10932]
  Location: Cytoplasm
  Evidence for the pathway: by sequence model
Step 3 of 3: Argininosuccinate lyase, gene argH (Amet_0652), UniProt A6TL09, EC 4.3.2.1
  2-(N(omega)-L-arginino)succinate = fumarate + L-arginine [RHEA:24020]
  Location: Cytoplasm
  Evidence for the pathway: by sequence model

Sub-pathway: N(2)-acetyl-L-ornithine from L-glutamate
Step 2 of 4: Acetylglutamate kinase, gene argB (Amet_3381), UniProt A6TTJ1, EC 2.7.2.8
  N-acetyl-L-glutamate + ATP = N-acetyl-L-glutamyl 5-phosphate + ADP [RHEA:14629]
  Location: Cytoplasm
  Evidence for the pathway: by sequence model
Step 3 of 4: N-acetyl-gamma-glutamyl-phosphate reductase, gene argC (Amet_3383), UniProt A6TTJ3, EC 1.2.1.38
  N-acetyl-L-glutamate 5-semialdehyde + phosphate + NADP(+) = N-acetyl-L-glutamyl 5-phosphate + NADPH + H(+) [RHEA:21588]
  Location: Cytoplasm
  Evidence for the pathway: by sequence model
